A drug

Properties
  Formula: C18H13Cl2N3
  Exact mass: 341.0487
  Mol weight: 342.22

Efficacy
  Anesthetic, Sedative-hypnotic

Class
  Neuropsychiatric agent
  DG01835  Benzodiazepine sedative-hypnotics

Name of this drug: Climazolam (INN)
KEGG drug D07714
Also called: Climasol [veterinary] (TN)

Classification
  Drug groups > Neuropsychiatric agent > DG01835  Benzodiazepine sedative-hypnotics

Comment
  Benzodiazepine derivative

Cross-references
  CAS: 59467-77-5
  PubChem: 51092010
  LigandBox: D07714
  NIKKAJI: J23.286F
